A compound

## Properties
- Formula: C10H17N. HCl
- Exact mass: 187.1128
- Mol weight: 187.7096

Name of this compound: Amantadine hydrochloride
KEGG compound C07939

## Comment
- Same as: D00777

## Cross-references
- CAS: 665-66-7
- PubChem: 10141
- ChEBI: 2619
- NIKKAJI: J237.251G
